An enzyme

[Reaction]
  Eliminative cleavage of dermatan sulfate containing (1->4)-beta-D-hexosaminyl and (1->3)-beta-D-glucurosonyl or (1->3)-alpha-L-iduronosyl linkages to disaccharides containing 4-deoxy-beta-D-gluc-4-enuronosyl groups to yield a 4,5-unsaturated dermatan-sulfate disaccharide (DeltaUA-GalNAc-4S).

[Reactions in KEGG]
  Dermatan 4-sulfate <=> n 4-Deoxy-beta-D-gluc-4-enuronosyl-(1,3)-N-acetyl-D-galactosamine 4-sulfate (R10871)

Name of this enzyme: chondroitin B lyase
EC 4.2.2.19
Class: Lyases > Carbon-oxygen lyases > Acting on polysaccharides
Systematic name: chondroitin B lyase
Also called: chondroitinase B; ChonB; ChnB

[Comment]
  This is the only lyase that is known to be specific for dermatan sulfate as substrate. The minimum substrate length required for catalysis is a tetrasaccharide [2]. In general, chondroitin sulfate (CS) and dermatan sulfate (DS) chains comprise a linkage region, a chain cap and a repeat region. The repeat region of CS is a repeating disaccharide of glucuronic acid (GlcA) and N-acetylgalactosamine (GalNAc) [-4)GlcA(beta1-3)GalNAc(beta1-]n, which may be O-sulfated on the C-4 and/or C-6 of GalNAc and C-2 of GlcA. GlcA residues of CS may be epimerized to iduronic acid (IdoA) forming the repeating disaccharide [-4)IdoA(alpha1-3)GalNAc(beta1-]n of DS. Both the concentrations and locations of sulfate-ester substituents vary with glucosaminoglycan source [5].

[Orthologs]
  chondroitin B lyase (cslB, K19053)

[History]
  EC 4.2.2.19 created 2005

[References]
  Gu K et al. Purification, characterization and specificity of chondroitin lyases and glycuronidase from Flavobacterium heparinum. Biochem J 312 ( Pt 2):569-77 (1995) PMID:8526872
  Pojasek K et al. Biochemical characterization of the chondroitinase B active site. J Biol Chem 277:31179-86 (2002) PMID:12063249
  Pojasek K et al. Recombinant expression, purification, and kinetic characterization of chondroitinase AC and chondroitinase B from Flavobacterium heparinum. Biochem Biophys Res Commun 286:343-51 (2001) PMID:11500043
  Suzuki K et al. Inhibition of hyaluronidases and chondroitinases by fatty acids. J Enzyme Inhib Med Chem 17:183-6 (2002) PMID:12443044
  Ototani N and Yosizawa Z. Purification of chondroitinase B and chondroitinase C using glycosaminoglycan-bound AH-Sepharose 4B. Carbohydr Res 70:295-306 (1979) PMID:427837
  Tkalec AL et al. Isolation and expression in Escherichia coli of cslA and cslB, genes coding for the chondroitin sulfate-degrading enzymes chondroitinase AC and chondroitinase B, respectively, from Flavobacterium heparinum. Appl Environ Microbiol 66:29-35 (2000) PMID:10618199
  Michel G et al. The structure of chondroitin B lyase complexed with glycosaminoglycan oligosaccharides unravels a calcium-dependent catalytic machinery. J Biol Chem 279:32882-96 (2004) PMID:15155751
  Li Y et al. Crystallization and preliminary X-ray analysis of chondroitinase B from Flavobacterium heparinum. Acta Crystallogr D Biol Crystallogr 55:1055-7 (1999) PMID:10216304
  Huang W et al. Crystal structure of chondroitinase B from Flavobacterium heparinum and its complex with a disaccharide product at 1.7 A resolution. J Mol Biol 294:1257-69 (1999) PMID:10600383
  Huckerby TN et al. Characterization of oligosaccharides from the chondroitin/dermatan sulfates. 1H-NMR and 13C-NMR studies of reduced trisaccharides and hexasaccharides. FEBS J 272:6276-86 (2005) PMID:16336265
